Reaction: H(+) (MNXM1) [side 1] + ADP (MNXM40333) [side 1] + pentalenolactone (MNXM732312) [side 2] + phosphate (MNXM9) [side 1] = ATP (MNXM3) [side 1] + pentalenolactone (MNXM732312) [side 1] + H2O (WATER) [side 1]
Mass and charge balanced. Transport between compartments.
Compounds:
- H(+) (MNXM1; mnx:PROTON), H, charge 1, SMILES [H+]
- ADP (MNXM40333; chebi:456216), C10H12N5O10P2, charge -3, SMILES NC1=NC=NC2=C1N=CN2[C@@H]1O[C@H](COP(=O)([O-])OP(=O)([O-])[O-])[C@@H](O)[C@H]1O
- pentalenolactone (MNXM732312; chebi:70790), C15H15O5, charge -1, SMILES CC1=C[C@@]23[C@H](C=C(C(=O)[O-])[C@@H]2COC(=O)[C@]32CO2)[C@@H]1C
- phosphate (MNXM9; chebi:43474), HO4P, charge -2, SMILES [H]OP(=O)([O-])[O-]
- ATP (MNXM3; chebi:30616), C10H12N5O13P3, charge -4, SMILES NC1=NC=NC2=C1N=CN2[C@@H]1O[C@H](COP(=O)([O-])OP(=O)([O-])OP(=O)([O-])[O-])[C@@H](O)[C@H]1O
- H2O (WATER; mnx:WATER), H2O, charge 0, SMILES [H]O[H]

The same reaction in each source database:
- ModelSEED: H2O [inside] + ATP [inside] + PA 132 [inside] = ADP [inside] + Phosphate [inside] + H+ [inside] + PA 132 [outside]

Names: xenobiotic-transporting ATPase; 3.6.3.44-RXN.ce.metaexp.CPD-13619_CPD-13619; ATP phosphohydrolase (steroid-exporting); ATP phosphohydrolase (xenobiotic-exporting); MDR protein; P-glycoprotein; PDR protein; multidrug-resistance protein; pleiotropic-drug-resistance protein; steroid-transporting ATPase
EC numbers: 3.6.3.44 (Transferred entry: 7.6.2.2)
Source identifiers: ModelSEED rxn18747
MetaNetX MNXR175050
